Paromomycin sulfate (JAN/USP)
KEGG drug D00868
Also called: Humatin (TN)

## Properties
Formula: C23H45N5O14. xH2SO4

## Efficacy
Antibiotic, Amebicide, Protein biosynthesis inhibitor

## Diseases
Intestinal amebiasis

## Targets
30S ribosomal subunit

## Pathways of the targets
Ribosome (ko03010)

## Class
Antibacterial
DG01447  Aminoglycoside antibiotic

## Classification
Anatomical Therapeutic Chemical (ATC) classification > A ALIMENTARY TRACT AND METABOLISM > A07 ANTIDIARRHEALS, INTESTINAL ANTIINFLAMMATORY/ANTIINFECTIVE AGENTS > A07A INTESTINAL ANTIINFECTIVES > A07AA Antibiotics > A07AA06 Paromomycin
USP drug classification > Antibacterials > Aminoglycosides > Paromomycin
Therapeutic category of drugs in Japan > 6  Agents against pathologic organisms and parasites > 64  Parasitics (systemic) > 641  Antiprotozoans > 6419  Others
Drug groups > Antibacterial > DG01447  Aminoglycoside antibiotic > DG00084  Paromomycin
Drug classes > Antibacterial > DG01447  Aminoglycoside antibiotic
Antimicrobials > Antibacterials > Protein biosynthesis inhibitor > Aminoglycoside
New drug approvals in Japan [br08318.html] > Drugs with new active ingredients

## Comment
Therapeutic category: 6419
ATC code: A07AA06
Chemical structure group: DG00084
Product (DG00084): D00868<JP/US>

## Cross-references
CAS: 1263-89-4
PubChem: 7847933
LigandBox: D00868
